3-bromo-L-tyrosyl-[protein] (cpd43205) in ModelSEED biochemistry

Formed in:
- H+ + hypobromite + L-tyrosyl-[protein] <=> H2O + 3-bromo-L-tyrosyl-[protein] (rxn56696)
- H2O2 + H+ + HBr + L-tyrosyl-[protein] <=> 2 H2O + 3-bromo-L-tyrosyl-[protein] (rxn56697)